adiponectin receptor
KEGG ortholog K07297
Symbol: ADIPOR, PAQR1, PAQR2

[Pathways]
Hormone signaling (map04081)
AMPK signaling pathway (map04152)
Longevity regulating pathway (map04211)
Adipocytokine signaling pathway (map04920)
Non-alcoholic fatty liver disease (map04932)
Alcoholic liver disease (map04936)

[Genes in model organisms]
Homo sapiens (human): ADIPOR1, ADIPOR2
Mus musculus (house mouse): Adipor2, Adipor1
Drosophila melanogaster (fruit fly): AdipoR
Caenorhabditis elegans (nematode): paqr-1, paqr-2
Saccharomyces cerevisiae (budding yeast): IZH1, IZH3, IZH2, IZH4
Arabidopsis thaliana (thale cress): HHP3, HHP2, HHP4, HHP5, HHP1
Rattus norvegicus (rat): Adipor1, Adipor2
Danio rerio (zebrafish): adipor1b, adipor1a, adipor2
Schizosaccharomyces pombe (fission yeast): izh2, izh3
Oryza sativa japonica (Japanese rice): 107276330, ADIPOR2, ADIPOR3, ADIPOR1, 4341697, 4352324

[Cross-references]
COG: COG1272
GO: 0097003 0055100
TC: 1.C.113.1.9 1.C.113.1.11

[References]
Yamauchi T et al. Adiponectin receptors: a review of their structure, function and how they work. Best Pract Res Clin Endocrinol Metab 28:15-23 (2014) doi:10.1016/j.beem.2013.09.003
Tang YT et al. PAQR proteins: a novel membrane receptor family defined by an ancient 7-transmembrane pass motif. J Mol Evol 61:372-80 (2005) doi:10.1007/s00239-004-0375-2
